A KEGG ortholog group

Functional classification
* KEGG Orthology (KO) > Brite Hierarchies > Protein families: signaling and cellular processes > Cilium and associated proteins
* Cilium and associated proteins > Primary cilia and associated proteins > Ciliogenesis and planar polarity effectors (CPLANE) complex

The ortholog described above: REM2 and Rab-like small GTPase 1
KEGG ortholog K22860
Symbol: RSG1, CPLANE2

Genes in model organisms
* Homo sapiens (human): CPLANE2
* Mus musculus (house mouse): Cplane2
* Rattus norvegicus (rat): Cplane2
* Danio rerio (zebrafish): cplane2

References
* Agbu SO et al. The small GTPase RSG1 controls a final step in primary cilia initiation. J Cell Biol 217:413-427 (2018) PMID:29038301
